S15 regulon
Erwinia amylovora ATCC 49946, RegPrecise 3

Biological process: Ribosome biogenesis
Regulator family: RF00114
Regulog: S15 - Enterobacteriales
Regulator type: RNA regulatory element
Size: 1 genes in 1 operons
Method: comparative genomics reconstruction; positions are relative to the first gene's start codon

Regulated operons:
- rpsO. Element: ATTGGGTGGCTGAAT... at -61 (score 106.8). Genes: rpsO (EAM_3068): SSU ribosomal protein S15p (S13e).
